MNXR160058: Very long O-antigen consisting of 100 repeat units group O:59 to lipopolysaccharide ligase

Reaction: Extracellular lipopolysaccharide group O:59 with a very long O antigen polysaccharide (MNXM1092177) + undecaprenyl diphosphate (MNXM1364680) = Periplasmic O antigen group O:59 polysaccharide with a very long chain length (100 repeat units) (MNXM1092385) + Core oligosaccharide lipid A (MNXM47647)
Not balanced or not checked.

The same reaction in each source database:
- BiGG OA59LVL (Very long O-antigen consisting of 100 repeat units group O:59 to lipopolysaccharide ligase): H+ + Undecaprenyl diphosphate + Extracellular lipopolysaccharide group O:59 with a very long O antigen polysaccharide = Core oligosaccharide lipid A + Periplasmic O antigen group O:59 polysaccharide with a very long chain length (100 repeat units)
